PSMA4: pathway-derived functional interactions
Reactome functional interaction network. Organism: Homo sapiens.

- PSMA4 acts on [catalysis] AMER1, ANAPC1, ANAPC10, ANAPC11, ANAPC15, ANAPC16, ANAPC2, ANAPC4, ANAPC5, ANAPC7, APC, APOBEC3G, AURKA, AURKB, AXIN1, AXIN2, BIRC2, BIRC3, BTRC, BUB1B, BUB3, CCDC22, CCND1, CCNE1, CCNE2, CD4, CD40, CD40LG, CDC16, CDC20, CDC23, CDC25A, CDC26, CDC27, CDC6, CDK1, CDK2, CDKN1A, CDKN1B, CFTR, CKS1B, COMMD1, COP1, CRY1, CRY2, CSNK1A1, CTNNB1, CUL1, CUL2, CUL3, CUL5, DVL1, DVL2, DVL3, EGLN1, EGLN3, ELOB, ELOC, EPAS1, FBXL7, FBXO5, FZR1, GLI1, GLI2, GLI3, GMNN, GSK3B, GTSE1, HECW1, HIF1A, HIF3A, HIVEP3, HNRNPD, ITCH, KLHL12, LIMD1, LTA, LTB, LTBR, MAD2L1, MAP3K14, MAPK6, NF1, NFE2L2, NFKB1, NFKB2, NFKBIA, NFKBIB, NFKBIE, NOTCH4, NUMB, OAZ1, OAZ2, OAZ3, ODC1, ORC1, PAK2, PER1, PER2, PLK1, PRICKLE1, PTEN, PTTG1, RB1, RBX1, REL, RELA, RELB, RNF146, ROBO3, RPS27A, RUNX2, RUNX3, SHH, SKP1, SKP2, SMURF2, SPOP, SPRED1, SUFU, TNF, TNFRSF11A, TNFRSF12A, TNFRSF13C, TNFRSF1B, TNFSF11, TNFSF12, TNFSF13B, TNFSF14, TNKS, TNKS2, TP53, TP73, TRAF2, TRAF3, UBA52, UBB, UBC, UBE2C, UBE2D1, UBE2E1, UBE2S, UBXN7, VHL, WWP1, ZSWIM8.
- PSMA4 is functionally linked, without direction, to [same complex, shared input] ADRM1, NEDD8, NUB1, POMP, PSMA1, PSMA2, PSMA3, PSMA5, PSMA6, PSMA7, PSMB1, PSMB10, PSMB11, PSMB2, PSMB3, PSMB4, PSMB5, PSMB6, PSMB7, PSMB8, PSMB9, PSMC1, PSMC2, PSMC3, PSMC4, PSMC5, PSMC6, PSMD1, PSMD11, PSMD12, PSMD13, PSMD14, PSMD2, PSMD3, PSMD6, PSMD7, PSMD8, PSME1, PSME2, PSME3, PSMF1, PSMG1, PSMG2, PSMG3, PSMG4, RIPPLY2, SEM1, TBX6, UBD, UCHL5, USP14.
- PSMA4 is functionally linked, without direction, to [shared input] PAAF1, PSMD10, PSMD4, PSMD5.